Organism: Homo sapiens

Regulation collected from pathway and interaction resources:
KAT8+MSL1+MSL2+MSL3 complex inhibits [this gene product] [SIGNOR; PMID 21726816]
SLBP (Histone RNA hairpin-binding protein) activates [this gene product] [SIGNOR; PMID 19155325]
STK4 (Serine/threonine-protein kinase 4) acts on [this gene product] [dbPTM; PMID 12757711]
Signalling regulators without a cited paper, each acts on [this gene product]: AURKB [PhosphoSite]
FOXP3 (Forkhead box protein P3) regulates transcription of [this gene product] [HTRIdb; PMID 20554955]
Phosphorylation at Ser15 by STK4 [dbPTM; PMID 12757711]
Monoubiquitination at Lys35 by MSL3 [SIGNOR; PMID 21726816]; MSL1 [SIGNOR; PMID 21726816]; MSL2 [SIGNOR; PMID 21726816]; KAT8 [SIGNOR; PMID 21726816]
Phosphorylation at Ser79 by AURKB [PhosphoSite]
Phosphorylation at Tyr84 by AURKB [PhosphoSite]

Intercellular roles and location: ecm, intracellular

Target: H2BC9
Identifier: Q93079
Protein name: Histone H2B type 1-H